(3R)-5-Guanidino-3-methyl-2-oxopentanoate
KEGG compound C20234
Also called: (3R)-5-Carbamimidamido-3-methyl-2-oxopentanoate

[Properties]
- Formula: C7H13N3O3
- Exact mass: 187.0957
- Mol weight: 187.20

[Reactions]
- S-Adenosyl-L-methionine + 5-Guanidino-2-oxopentanoate <=> S-Adenosyl-L-homocysteine + (3R)-5-Guanidino-3-methyl-2-oxopentanoate (R09939, EC 2.1.1.243)
- L-Aspartate + (3R)-5-Guanidino-3-methyl-2-oxopentanoate <=> Oxaloacetate + (3R)-3-Methyl-L-arginine (R13306, EC 2.6.1.126)

[Cross-references]
- PubChem: 163311977
